ceramide and sphingolipid recycling and degradation (yeast)

Source: MetaCyc pathway diagram

Processes:
1. H2O + phytosphingosine 1-phosphate => phytosphingosine + phosphate
   catalysed by: YKR053C; YJL134W [endoplasmic reticulum membrane]
2. a mannosyl-diphosphoinositol-α hydroxyphytoceramide + H2O => a (2'R)-2'-hydroxy-phytoceramide + phosphoinositol-β-mannoside-phosphoinositol
   catalysed by: YER019W (inhibited by a 3-O-sn-phosphatidyl-L-serine)
3. H2O + an inositol-phospho-α hydroxyphytoceramide => Ins(1)P + a (2'R)-2'-hydroxy-phytoceramide + H+
   catalysed by: YER019W (inhibited by a 3-O-sn-phosphatidyl-L-serine)
4. a mannosyl-inositol-phospho-α hydroxyphytoceramide + H2O => a (2'R)-2'-hydroxy-phytoceramide + phosphoinositol-β-mannoside + H+
   catalysed by: YER019W (inhibited by a 3-O-sn-phosphatidyl-L-serine)
5. a (2'R)-2'-hydroxy-phytoceramide + H2O <=> a 2-hydroxy fatty acid + phytosphingosine
   catalysed by: YBR183W
6. ATP + phytosphingosine => ADP + phytosphingosine 1-phosphate + H+
   catalysed by: YLR260W; YOR171C [endoplasmic reticulum membrane]
7. phytosphingosine 1-phosphate => 2-hydroxyhexadecanal + O-phosphoethanolamine
   catalysed by: YDR294C [endoplasmic reticulum membrane]
8. sphinganine 1-phosphate + H2O => D-erythro-sphinganine + phosphate
   catalysed by: YJL134W [endoplasmic reticulum membrane]; YKR053C
9. a dihydroceramide + H2O <=> a carboxylate + D-erythro-sphinganine
   catalysed by: YPL087W
10. ATP + D-erythro-sphinganine => sphinganine 1-phosphate + H+ + ADP
   catalysed by: At4G21540; YLR260W; YOR171C [endoplasmic reticulum membrane]
11. sphinganine 1-phosphate => palmitaldehyde + O-phosphoethanolamine
   catalysed by: YDR294C [endoplasmic reticulum membrane]

Identifier: PWY-7119
